Retinol metabolism in Xenopus laevis (African clawed frog)

Class: Cofactor metabolism

Member: Retinol dehydrogenase 10-A, gene rdh10-a, UniProt Q6DCT3, EC 1.1.1.300
  all-trans-retinol + NADP(+) = all-trans-retinal + NADPH + H(+) [RHEA:25033]
  Location: Microsome membrane; Single-pass membrane protein. Endoplasmic reticulum membrane; Single-pass membrane protein
Member: Retinol dehydrogenase 10-B, gene rdh10-b, UniProt Q6NRV4, EC 1.1.1.300
  all-trans-retinol + NADP(+) = all-trans-retinal + NADPH + H(+) [RHEA:25033]
  Location: Microsome membrane; Single-pass membrane protein. Endoplasmic reticulum membrane; Single-pass membrane protein
